Neuron projection development enabled by elf3 Drer
Organism: Danio rerio
Type: Gene Ontology causal activity model
Gene products: elf3

Activities:
1. activity of elf3 [mutant phenotype: PMID 36383615]
   is causally upstream of or within fin morphogenesis [mutant phenotype: PMID 36383615]
2. activity of elf3 [mutant phenotype: PMID 36383615]
   is causally upstream of or within cartilage morphogenesis [mutant phenotype: PMID 36383615]
3. activity of elf3 [mutant phenotype: PMID 36383615]
   is causally upstream of or within neuron projection development [mutant phenotype: PMID 36383615]
Other statements:
- cartilage morphogenesis
- elf3
- fin morphogenesis
- molecular_function
- neuron projection development